Escherichia coli str. B substr. BL21(DE3) (BioModels MODEL2408040002): Fatty acid biosynthesis
Organism: Escherichia coli
18 reactions and 12 genes.
The model assigns no subsystems; reactions are grouped by the KEGG pathway of their KEGG reaction, so a group may be only a fragment of its pathway.

1. Acetyl-CoA carboxylase, EC 6.4.1.2
   Acetyl-CoA + ATP + Bicarbonate -> ADP + H+ + Malonyl CoA + Phosphate  (cytosol)
   Genes: accC and accD and accB and accA
   Rhea 11308, 11309; KEGG R00742; MetaNetX MNXR95219

2. Malonyl-CoA-ACP transacylase, EC 2.3.1.-, 2.3.1.0, 2.3.1.39, 2.3.1.85, 2.3.1.86
   Acyl carrier protein + Malonyl CoA <-> CoA + Malonyl-[acyl-carrier protein]  (cytosol)
   Genes: acpP and fabD
   KEGG R01626; MetaNetX MNXR101421

3. Beta-ketoacyl-ACP synthase, EC 2.3.1.-, 2.3.1.179, 2.3.1.180, 2.3.1.41, 2.3.1.85, 2.3.1.86
   Acetyl-ACP + H+ + Malonyl-[acyl-carrier protein] -> Acyl carrier protein + Acetoacetyl-ACP + CO2  (cytosol)
   Genes: fabB or fabF
   KEGG R04355; MetaNetX MNXR100912

4. Acetyl-CoA ACP transacylase, EC 2.3.1.-, 2.3.1.179, 2.3.1.180, 2.3.1.38, 2.3.1.41, 2.3.1.85, 2.3.1.86
   Acyl carrier protein + Acetyl-CoA <-> Acetyl-ACP + CoA  (cytosol)
   Genes: acpP and fabH
   KEGG R01624; MetaNetX MNXR95376

5. Beta-ketoacyl-ACP synthase (2), EC 2.3.1.180
   Acetyl-CoA + H+ + Malonyl-[acyl-carrier protein] -> Acetoacetyl-ACP + CO2 + CoA  (cytosol)
   Genes: fabH
   KEGG R10707; MetaNetX MNXR100913

6. 3-oxoacyl-[acyl-carrier-protein] reductase (n-C12:0), EC 1.1.1.100, 2.3.1.-, 2.3.1.85, 2.3.1.86
   3-Oxododecanoyl-[acyl-carrier protein] + H+ + NADPH <-> (R)-3-Hydroxydodecanoyl-[acyl-carrier protein] + NADP+  (cytosol)
   Genes: fabG
   KEGG R04964; MetaNetX MNXR94942

7. 3-hydroxyacyl-[acyl-carrier-protein] dehydratase (n-C12:0), EC 2.3.1.-, 2.3.1.85, 2.3.1.86, 4.2.1.58, 4.2.1.59, 4.2.1.60, 4.2.1.61
   (R)-3-Hydroxydodecanoyl-[acyl-carrier protein] -> H2O + Trans-Dodec-2-enoyl-[acyl-carrier protein]  (cytosol)
   Genes: fabZ or fabA
   KEGG R04965; MetaNetX MNXR94877

8. 3-oxoacyl-[acyl-carrier-protein] reductase (n-C14:0), EC 1.1.1.100, 2.3.1.-, 2.3.1.85, 2.3.1.86
   3-Oxotetradecanoyl-[acyl-carrier protein] + H+ + NADPH <-> (R)-3-Hydroxytetradecanoyl-[acyl-carrier protein] + NADP+  (cytosol)
   Genes: fabG
   KEGG R04566; MetaNetX MNXR94944

9. 3-hydroxyacyl-[acyl-carrier-protein] dehydratase (n-C14:0), EC 2.3.1.-, 2.3.1.85, 2.3.1.86, 4.2.1.59, 4.2.1.61
   (R)-3-Hydroxytetradecanoyl-[acyl-carrier protein] -> H2O + Trans-Tetradec-2-enoyl-[acyl-carrier protein]  (cytosol)
   Genes: fabA or fabZ
   KEGG R04568; MetaNetX MNXR94879

10. 3-oxoacyl-[acyl-carrier-protein] reductase (n-C16:0), EC 1.1.1.100, 2.3.1.-, 2.3.1.85, 2.3.1.86
   3-Oxohexadecanoyl-[acyl-carrier protein] + H+ + NADPH <-> R-3-hydroxypalmitoyl-[acyl-carrier protein] + NADP+  (cytosol)
   Genes: fabG
   KEGG R04543; MetaNetX MNXR94946

11. 3-hydroxyacyl-[acyl-carrier-protein] dehydratase (n-C16:0), EC 2.3.1.-, 2.3.1.85, 2.3.1.86, 4.2.1.59, 4.2.1.61
   R-3-hydroxypalmitoyl-[acyl-carrier protein] -> H2O + Trans-Hexadec-2-enoyl-[acyl-carrier protein]  (cytosol)
   Genes: fabA or fabZ
   KEGG R04544; MetaNetX MNXR94881

12. 3-oxoacyl-[acyl-carrier-protein] reductase (n-C6:0), EC 1.1.1.100, 2.3.1.-, 2.3.1.85, 2.3.1.86
   3-Oxohexanoyl-[acyl-carrier protein] + H+ + NADPH <-> (R)-3-Hydroxyhexanoyl-[acyl-carrier protein] + NADP+  (cytosol)
   Genes: fabG
   KEGG R04953; MetaNetX MNXR94952

13. 3-hydroxyacyl-[acyl-carrier-protein] dehydratase (n-C6:0), EC 2.3.1.-, 2.3.1.85, 2.3.1.86, 4.2.1.58, 4.2.1.59
   (R)-3-Hydroxyhexanoyl-[acyl-carrier protein] -> H2O + Trans-Hex-2-enoyl-[acyl-carrier protein]  (cytosol)
   Genes: fabA or fabZ
   KEGG R04954; MetaNetX MNXR94887

14. 3-oxoacyl-[acyl-carrier-protein] reductase (n-C8:0), EC 1.1.1.100, 2.3.1.-, 2.3.1.85, 2.3.1.86
   3-Oxooctanoyl-[acyl-carrier protein] + H+ + NADPH <-> (R)-3-Hydroxyoctanoyl-[acyl-carrier protein] + NADP+  (cytosol)
   Genes: fabG
   KEGG R04536; MetaNetX MNXR94953

15. 3-hydroxyacyl-[acyl-carrier-protein] dehydratase (n-C8:0), EC 2.3.1.-, 2.3.1.85, 2.3.1.86, 4.2.1.58, 4.2.1.59, 4.2.1.61
   (R)-3-Hydroxyoctanoyl-[acyl-carrier protein] -> H2O + Trans-Oct-2-enoyl-[acyl-carrier protein]  (cytosol)
   Genes: fabA or fabZ
   KEGG R04537; MetaNetX MNXR94888

16. 3-oxoacyl-[acyl-carrier-protein] reductase (n-C10:0), EC 1.1.1.100, 2.3.1.-, 2.3.1.85, 2.3.1.86
   3-Oxodecanoyl-[acyl-carrier protein] + H+ + NADPH <-> (R)-3-Hydroxydecanoyl-[acyl-carrier protein] + NADP+  (cytosol)
   Genes: fabG
   KEGG R04534; MetaNetX MNXR94941

17. 3-hydroxyacyl-[acyl-carrier-protein] dehydratase (n-C10:0), EC 2.3.1.-, 2.3.1.85, 2.3.1.86, 4.2.1.58, 4.2.1.59, 4.2.1.60, 4.2.1.61
   (R)-3-Hydroxydecanoyl-[acyl-carrier protein] -> H2O + Trans-Dec-2-enoyl-[acyl-carrier protein]  (cytosol)
   Genes: fabA or fabZ
   KEGG R04535; MetaNetX MNXR94876

18. 3-hydroxyacyl-[acyl-carrier-protein] dehydratase (n-C18:0), EC 2.3.1.-, 4.2.1.-, 4.2.1.61
   (R)-3-Hydroxyoctadecanoyl-[acyl-carrier protein] -> H2O + Trans-octadec-2-enoyl-[acyl-carrier protein]  (cytosol)
   Genes: fabA or fabZ
   KEGG R07764; MetaNetX MNXR94883